# Adipocytokine signaling pathway
KEGG reference pathway map04920
Class: Organismal Systems > Endocrine system

Increased adipocyte volume and number are positively correlated with leptin production, and negatively correlated with production of adiponectin. Leptin is an important regulator of energy intake and metabolic rate primarily by acting at hypothalamic nuclei. Leptin exerts its anorectic effects by modulating the levels of neuropeptides such as NPY, AGRP, and alpha-MSH. This leptin action is through the JAK kinase, STAT3 phosphorylation, and nuclear transcriptional effect. Adiponectin lowers plasma glucose and FFAs. These effects are partly accounted for by adiponectin-induced AMPK activation, which in turn stimulates skeletal muscle fatty acid oxidation and glucose uptake. Furthermore, activation of AMPK by adiponectin suppresses endogenous glucose production, concomitantly with inhibition of PEPCK and G6Pase expression. The proinflammatory cytokine TNFalpha has been implicated as a link between obesity and insulin resistance. TNFalpha interferes with early steps of insulin signaling. Several data have shown that TNFalpha inhibits IRS1 tyrosine phosphorylation by promoting its serine phosphorylation. Among the serine/threonine kinases activated by TNFalpha, JNK, mTOR and IKK have been shown to be involved in this phosphorylation.

Interactions and regulation:
- TNF activates TNFRSF1A and TNFRSF1B.
- TNFRSF1A activates TRADD.
- TRADD activates TRAF2.
- TRAF2 indirectly activates MTOR, JNK and IKBKA/IKBKB/IKBKG.
- MTOR inhibits IRS1 group (IRS1, IRS2, IRS3, IRS4).
- IKBKA/IKBKB/IKBKG phosphorylates NFKBIB/NFKBIA/NFKBIE.
- IKBKA/IKBKB/IKBKG inhibits IRS1 group by phosphorylation.
- JNK inhibits IRS1 group by phosphorylation.
- TNFRSF1B activates TRAF2.
- NFKB1/RELA dissociates from NFKBIB/NFKBIA/NFKBIE.
- NFKB1/RELA induces expression of SOCS3.
- SOCS3 inhibits IRS1 group, LEPR and JAK2.
- LEPR activates JAK2.
- LEPR indirectly activates NR1C1 and STK11.
- JAK2 activates STAT3 and PTPN11 by phosphorylation.
- STAT3 induces expression of SOCS3, POMC and CPT1A/CPT1B/CPT1C.
- STAT3 represses expression of PPARGC1A, AGRP and NPY.
- CPT1A/CPT1B/CPT1C is linked to ACSL/ACSBG via Acyl-CoA.
- ACSL/ACSBG is linked to Fatty acid (relation type not given).
- NR1C1 induces expression of CPT1A/CPT1B/CPT1C.
- NR1C1 is linked to Long-chain fatty acid (relation type not given).
- STK11 activates PRKAA/PRKAB/PRKAG by phosphorylation.
- PRKAA/PRKAB/PRKAG indirectly activates SLC2A4/SLC2A1.
- PRKAA/PRKAB/PRKAG indirectly inhibits pckA and G6PC.
- PRKAA/PRKAB/PRKAG inhibits ACACB by phosphorylation.
- ACACB is linked to CPT1A/CPT1B/CPT1C via Malonyl-CoA.
- PRKCQ activates IKBKA/IKBKB/IKBKG and JNK.
- PRKCQ is linked to Diacylglycerol (relation type not given).
- AKT is linked to N-Acylsphingosine (relation type not given).
- CD36 is linked to Fatty acid (relation type not given).
- LEP activates LEPR.
- ADIPOQ activates ADIPOR.
- ADIPOR indirectly activates NR1C1.
- ADIPOR binds APPL1.
- Calcium cation activates CAMKK2.
- CAMKK2 activates PRKAA/PRKAB/PRKAG by phosphorylation.
- RXRA/RXRB/RXRG is linked to 9-cis-Retinoic acid (relation type not given).

Orthologs on the map:
- glucose-6-phosphatase (G6PC, K01084) [EC 3.1.3.9]: human G6PC1, G6PC2, G6PC3
- phosphoenolpyruvate carboxykinase (GTP) (pckA, PCK, K01596) [EC 4.1.1.32]: human PCK1, PCK2
- long-chain-fatty-acid---CoA ligase (ACSL, fadD, K01897) [EC 6.2.1.3]: human ACSL1, ACSL3, ACSL4, ACSL6, ACSL5; budding yeast FAA2, FAA3, FAA4, FAA1; E. coli fadD
- acetyl-CoA carboxylase / biotin carboxylase 2 (ACACB, K01946) [EC 6.4.1.2, 6.3.4.14, 2.1.3.15]: human ACACB
- nuclear factor NF-kappa-B p105 subunit (NFKB1, K02580): human NFKB1
- NF-kappa-B inhibitor beta (NFKBIB, K02581): human NFKBIB
- tumor necrosis factor superfamily, member 2 (TNF, TNFA, K03156): human TNF
- tumor necrosis factor receptor superfamily member 1A (TNFRSF1A, TNFR1, K03158): human TNFRSF1A
- tumor necrosis factor receptor type 1-associated DEATH domain protein (TRADD, K03171): human TRADD
- TNF receptor-associated factor 2 (TRAF2, K03173) [EC 2.3.2.27]: human TRAF2
- mitogen-activated protein kinase 8/9/10 (c-Jun N-terminal kinase) (JNK, K04440) [EC 2.7.11.24]: human MAPK8, MAPK9, MAPK10
- Janus kinase 2 (JAK2, K04447) [EC 2.7.10.2]: human JAK2
- RAC serine/threonine-protein kinase (AKT, K04456) [EC 2.7.11.1]: human AKT3, AKT1, AKT2
- inhibitor of nuclear factor kappa-B kinase subunit alpha (IKBKA, IKKA, K04467) [EC 2.7.11.10]: human CHUK
- signal transducer and activator of transcription 3 (STAT3, K04692): human STAT3
- suppressor of cytokine signaling 3 (SOCS3, CIS3, K04696): human SOCS3
- NF-kappa-B inhibitor alpha (NFKBIA, K04734): human NFKBIA
- transcription factor p65 (RELA, K04735): human RELA
- leptin receptor (LEPR, CD295, K05062): human LEPR
- tumor necrosis factor receptor superfamily member 1B (TNFRSF1B, TNFR2, K05141): human TNFRSF1B
- proopiomelanocortin (POMC, K05228): human POMC
- agouti related protein (AGRP, K05231): human AGRP
- neuropeptide Y (NPY, K05232): human NPY
- leptin (LEP, K05424): human LEP
- NF-kappa-B inhibitor epsilon (NFKBIE, K05872): human NFKBIE
- CD36 antigen (CD36, K06259): human CD36
- insulin receptor substrate 2 (IRS2, K07187): human IRS2
- MFS transporter, SP family, solute carrier family 2 (facilitated glucose transporter), member 4 (SLC2A4, GLUT4, K07191): human SLC2A4
- 5'-AMP-activated protein kinase, catalytic alpha subunit (PRKAA, AMPK, K07198) [EC 2.7.11.31]: human PRKAA1, PRKAA2
- 5'-AMP-activated protein kinase, regulatory beta subunit (PRKAB, K07199): human PRKAB1, PRKAB2
- 5'-AMP-activated protein kinase, regulatory gamma subunit (PRKAG, K07200): human PRKAG2, PRKAG3, PRKAG1; budding yeast SNF4
- alpha peroxisome proliferator-activated receptor gamma coactivator 1-alpha (PPARGC1A, PGC1A, K07202): human PPARGC1A
- serine/threonine-protein kinase mTOR (MTOR, FRAP, K07203) [EC 2.7.11.1]: human MTOR; budding yeast TOR1, TOR2
- inhibitor of nuclear factor kappa-B kinase subunit beta (IKBKB, IKKB, K07209) [EC 2.7.11.10]: human IKBKB
- inhibitor of nuclear factor kappa-B kinase subunit gamma (IKBKG, IKKG, K07210): human IKBKG
- tyrosine-protein phosphatase non-receptor type 11 (PTPN11, SHP2, K07293) [EC 3.1.3.48]: human PTPN11
- peroxisome proliferator-activated receptor alpha (NR1C1, PPARA, K07294): human PPARA
- adiponectin (ADIPOQ, ACDC, K07296): human ADIPOQ
- adiponectin receptor (ADIPOR, PAQR1, K07297): human ADIPOR1, ADIPOR2; budding yeast IZH1, IZH3, IZH2, IZH4
- serine/threonine-protein kinase 11 (STK11, LKB1, K07298) [EC 2.7.11.1]: human STK11
- MFS transporter, SP family, solute carrier family 2 (facilitated glucose transporter), member 1 (SLC2A1, GLUT1, K07299): human SLC2A1
- calcium/calmodulin-dependent protein kinase kinase 2 (CAMKK2, K07359) [EC 2.7.11.17]: human CAMKK2
- retinoid X receptor alpha (RXRA, NR2B1, K08524): human RXRA
- retinoid X receptor beta (RXRB, NR2B2, K08525): human RXRB
- retinoid X receptor gamma (RXRG, NR2B3, K08526): human RXRG
- DCC-interacting protein 13 alpha (APPL1, DIP13A, K08733): human APPL1
- carnitine O-palmitoyltransferase 1, liver isoform (CPT1A, K08765) [EC 2.3.1.21]: human CPT1C, CPT1A, CPT1B
- long-chain-fatty-acid---CoA ligase (ACSBG, K15013) [EC 6.2.1.3]: human ACSBG1, ACSBG2
- insulin receptor substrate 1 (IRS1, K16172): human IRS1
- insulin receptor substrate 3 (IRS3, K17445)
- insulin receptor substrate 4 (IRS4, K17446): human IRS4
- novel protein kinase C theta type (PRKCQ, K18052) [EC 2.7.11.13]: human PRKCQ
- carnitine O-palmitoyltransferase 1, muscle isoform (CPT1B, K19523) [EC 2.3.1.21]: human CPT1B
- carnitine O-palmitoyltransferase 1, brain isoform (CPT1C, K19524) [EC 2.3.1.21]: human CPT1C

Compounds:
- Acyl-CoA (C00040)
- Calcium cation (C00076)
- Malonyl-CoA (C00083)
- Fatty acid (C00162)
- Diacylglycerol (C00165)
- N-Acylsphingosine (C00195)
- Long-chain fatty acid (C00638)
- 9-cis-Retinoic acid (C15493)

Network elements (human):
- ADIPOQ-ADIPOR signaling pathway (N01788)
- LEP-LEPR signaling pathway (N01800)

Related pathways:
- MAPK signaling pathway (map04010)
- Insulin signaling pathway (map04910)

References:
- Gual P et al. Positive and negative regulation of insulin signaling through IRS-1 phosphorylation. Biochimie 87:99-109 (2005) doi:10.1016/j.biochi.2004.10.019
- Hardie DG et al. Management of cellular energy by the AMP-activated protein kinase system. FEBS Lett 546:113-20 (2003) doi:10.1016/S0014-5793(03)00560-X
- Hurley RL et al. The Ca2+/calmodulin-dependent protein kinase kinases are AMP-activated protein kinase kinases. J Biol Chem 280:29060-6 (2005) doi:10.1074/jbc.M503824200
- Schwartz MW et al. Central nervous system control of food intake. Nature 404:661-71 (2000) doi:10.1038/35007534
- Munzberg H and Myers MG Jr. Molecular and anatomical determinants of central leptin resistance. Nat Neurosci 8:566-70 (2005) doi:10.1038/nn1454
- Puigserver P et al. Insulin-regulated hepatic gluconeogenesis through FOXO1-PGC-1alpha interaction. Nature 423:550-5 (2003) doi:10.1038/nature01667
- Yoon JC et al. Control of hepatic gluconeogenesis through the transcriptional coactivator PGC-1. Nature 413:131-8 (2001) doi:10.1038/35093050
- Inoue H et al. Role of STAT-3 in regulation of hepatic gluconeogenic genes and carbohydrate metabolism in vivo. Nat Med 10:168-74 (2004) doi:10.1038/nm980
- Zhou YT et al. Role of peroxisome proliferator-activated receptor alpha in disease of pancreatic beta cells. Proc Natl Acad Sci U S A 95:8898-903 (1998) PMID:9671776
- Kelley DE and Mandarino LJ. Fuel selection in human skeletal muscle in insulin resistance: a reexamination. Diabetes 49:677-83 (2000) doi:10.2337/diabetes.49.5.677
- Yamauchi T et al. Adiponectin stimulates glucose utilization and fatty-acid oxidation by activating AMP-activated protein kinase. Nat Med 8:1288-95 (2002) doi:10.1038/nm788
- Yamauchi T et al. The fat-derived hormone adiponectin reverses insulin resistance associated with both lipoatrophy and obesity. Nat Med 7:941-6 (2001) doi:10.1038/90984
- Minokoshi Y et al. AMP-kinase regulates food intake by responding to hormonal and nutrient signals in the hypothalamus. Nature 428:569-74 (2004) doi:10.1038/nature02440
- Weisberg SP et al. Obesity is associated with macrophage accumulation in adipose tissue. J Clin Invest 112:1796-808 (2003) doi:10.1172/JCI19246
- PubMed ids linked to this entry: 10766253, 10905472, 11479627, 11557972, 12368907, 12754525, 12829246, 14679176, 14716305, 15058305, 15733744, 15856064, 15980064, 9671776
